Organism: Acidiphilium cryptum (strain JF-5)

Member: Pyrroloquinoline-quinone synthase, gene pqqC (Acry_0079), UniProt A5FUM6, EC 1.3.3.11
  6-(2-amino-2-carboxyethyl)-7,8-dioxo-1,2,3,4,7,8-hexahydroquinoline-2,4-dicarboxylate + 3 O2 = pyrroloquinoline quinone + 2 H2O2 + 2 H2O + H(+) [RHEA:10692]
  Evidence for the pathway: by sequence model

Pathway: pyrroloquinoline quinone biosynthesis (cofactor biosynthesis) in Acidiphilium cryptum (strain JF-5).
